Enzyme: PRKCD
Organism: Homo sapiens
Modification: phosphorylation
Protein name: Protein kinase C delta type

Substrates and sites (the sources may list a subunit or partner of the modifying enzyme):
- ABCB1: Ser661 [HPRD, PhosphoSite, phosphoELM]; Ser667 [HPRD, PhosphoSite, phosphoELM]; Ser671 [HPRD, PhosphoSite, phosphoELM]
- ADAM17: Thr735 [PhosphoSite, phosphoELM]
- ADD1: Ser695 [HPRD, KEA; PMID 8810272, 9679146]; Ser726 [HPRD, KEA, PhosphoSite; PMID 8810272, 9679146]
- ADD2: Ser713 [HPRD, KEA, PhosphoSite, SIGNOR, phosphoELM; PMID 18452278, 19664994, 8810272, 9679146, 16116087]; Ser726 [HPRD, KEA, PhosphoSite, SIGNOR, phosphoELM; PMID 8810272, 9679146]
- ADD3: Ser693 [HPRD, PhosphoSite, phosphoELM]
- ADRA2A: Ser247 [HPRD, PhosphoSite, SIGNOR, phosphoELM; PMID 11732925]
- ADRB2: Ser261 [HPRD, KEA, PhosphoSite, SIGNOR; PMID 1848190]; Ser262 [HPRD, KEA, PhosphoSite, SIGNOR, phosphoELM; PMID 1848190, 11146000, 8083204]; Ser345 [HPRD, KEA, PhosphoSite, SIGNOR, phosphoELM; PMID 1848190, 11146000, 8083204]; Ser346 [HPRD, KEA, PhosphoSite, SIGNOR, phosphoELM; PMID 1848190, 11146000, 11809767, 8083204]
- AKT3: Ser472 [HPRD, KEA, PhosphoSite, phosphoELM; PMID 12162751, 9512493]
- ANXA1: Thr24 [phosphoELM]; Ser27 [HPRD, PhosphoSite, phosphoELM]; Ser28 [PhosphoSite, phosphoELM]
- ANXA2: Ser44 [HPRD, PhosphoSite, phosphoELM]
- APLP2: Thr723 [HPRD, PhosphoSite, phosphoELM]
- AQP1: Thr157 [PhosphoSite, phosphoELM]; Thr239 [PhosphoSite, phosphoELM]
- ASGR2: Ser12 [HPRD, PhosphoSite, phosphoELM]
- ATF2: Ser340 [PhosphoSite, phosphoELM]; Ser367 [PhosphoSite, phosphoELM]
- BAG3: Ser187 [PhosphoSite, SIGNOR, Sparser; PMID 23108398, 25925243, 28680391]
- BCL2: Ser70 [PhosphoSite]
- BDKRB2: Ser373 [HPRD, KEA, PhosphoSite, SIGNOR, phosphoELM; PMID 11517230]
- BEST1: Ser298 [PhosphoSite]; Ser358 [PhosphoSite, SIGNOR; PMID 19635817]
- BLVRA: Ser21 [PhosphoSite, SIGNOR; PMID 22584576]; Ser33 [PhosphoSite, SIGNOR; PMID 22584576]; Ser230 [PhosphoSite]; Ser237 [PhosphoSite, SIGNOR; PMID 22584576]
- C5AR1: Ser334 [PhosphoSite, SIGNOR; PMID 10636859, 12464600, 17145764]
- CANX: Ser583 [HPRD, PhosphoSite, phosphoELM]
- CARD9: Thr231 [PhosphoSite, REACH, Reactome, SIGNOR, Sparser; PMID 22265677, 27926862, 29352133, 30906296, 33093067]
- CASR: Thr898 [HPRD, PhosphoSite, phosphoELM]
- CAT: Ser167 [PhosphoSite, REACH, SIGNOR, Sparser; PMID 24211614]
- CD3G: Ser148 [PhosphoSite, phosphoELM]
- CD44: Ser291 [phosphoELM]
- CDH1: Thr790 [PhosphoSite, REACH, SIGNOR, Sparser; PMID 27203386]
- CDK5: Thr77 [PhosphoSite, REACH, SIGNOR, Sparser; PMID 29511352, 33396266]
- CEBPA: Ser21 [SIGNOR, Sparser; PMID 23814099]
- CFTR: Ser686 [HPRD, PhosphoSite, phosphoELM]; Ser790 [HPRD, PhosphoSite, phosphoELM]
- CHAT: Ser440 [KEA, PhosphoSite; PMID 15381704]; Ser476 [KEA, PhosphoSite; PMID 15381704]; Ser558 [HPRD, KEA, PhosphoSite, SIGNOR; PMID 15381704]; Ser594 [HPRD, KEA, PhosphoSite, SIGNOR; PMID 15381704]
- CHN2: Ser171 [PhosphoSite, SIGNOR; PMID 20335173]
- CNP: Ser9 [PhosphoSite, phosphoELM]
- CREBBP: Ser437 [HPRD, KEA, PhosphoSite, SIGNOR, phosphoELM; PMID 11463380]
- CTNNB1: Ser715 [PhosphoSite, REACH, SIGNOR, Sparser; PMID 25639486, 32723561]
- CTTN: Ser405 [PhosphoSite, SIGNOR; PMID 26490115]; Ser418 [SIGNOR; PMID 26490115]
- CXCR4: Ser324 [PhosphoSite, REACH, SIGNOR; PMID 10521508, 28449947]; Ser325 [PhosphoSite, SIGNOR; PMID 10521508]; Ser328 [HPRD, PhosphoSite, phosphoELM]; Ser329 [HPRD, PhosphoSite, phosphoELM]; Ser338 [SIGNOR; PMID 10521508]; Ser339 [SIGNOR; PMID 10521508]
- CYBA: Thr147 [HPRD, PhosphoSite, SIGNOR; PMID 19948736]
- CYTH1: Ser393 [HPRD, KEA; PMID 11438522]; Ser394 [HPRD, KEA, PhosphoSite, SIGNOR, phosphoELM; PMID 11438522]; Thr394 [HPRD, KEA; PMID 11438522]; Thr395 [HPRD, KEA, PhosphoSite, SIGNOR, phosphoELM; PMID 11438522]
- CYTH2: Ser392 [HPRD, PhosphoSite, phosphoELM]
- DAB2: Ser24 [BEL-Large-Corpus, HPRD, KEA, PhosphoSite, REACH, SIGNOR, phosphoELM; PMID 10542228, 11812785, 15280374, 30845955]
- DAP3: Ser31 [PhosphoSite]; Ser185 [PhosphoSite]; Thr186 [PhosphoSite]; Thr237 [PhosphoSite, SIGNOR; PMID 18227431]; Ser280 [PhosphoSite]
- DBI: Thr42 [SIGNOR; PMID 18194441]
- DDX5: Ser557 [HPRD, phosphoELM]
- DNM1L: Ser616 [HPRD, PhosphoSite, REACH, SIGNOR, phosphoELM; PMID 17301055, 25012575, 29022905, 29397067, 29435096, 30153426]
- EEF1A1: Thr432 [HPRD, KEA, PhosphoSite, REACH, SIGNOR, Sparser, phosphoELM; PMID 20068231, 7890750, 95197647, 24487064, 32636937]
- EGFR: Thr678 [HPRD, KEA, PhosphoSite, REACH, SIGNOR, phosphoELM; PMID 2984676, 2987962, 15302935, 1860884, 3379075, 6090944, 85012702, 34155348]
- EIF2S1: Ser52 [HPRD, KEA, PhosphoSite, SIGNOR, phosphoELM; PMID 10542257, 1677563, 9819435, 10504407, 11337501, 16179258, 3352609, 8099443, 9930704]
- ELAVL1: Ser221 [PhosphoSite, REACH, Reactome, SIGNOR, Sparser; PMID 20086103, 20798862, 23978401, 25841271]; Ser318 [PhosphoSite, REACH, Reactome, SIGNOR, Sparser; PMID 20086103, 20798862, 23921630, 25841271, 33987205]
- ENOX2: Ser504 [PhosphoSite, REACH, SIGNOR, Sparser; PMID 22659163]
- EP300: Ser89 [BEL-Large-Corpus, HPRD, KEA, PhosphoSite, REACH, RLIMS-P, SIGNOR, Sparser, phosphoELM; PMID 11020388, 12379484, 12590608, 15006641, 15212693, 17434128, 18053091]
- EWSR1: Ser272 [HPRD, PhosphoSite, phosphoELM]
- F3: Ser285 [HPRD, PhosphoSite, phosphoELM]; Ser290 [HPRD, PhosphoSite, phosphoELM]
- FBXO25: Ser178 [PhosphoSite, SIGNOR; PMID 25419709]
- FCER1G: Ser69 [PhosphoSite]
- FGA: Ser576 [HPRD, phosphoELM]; Ser577 [HPRD, phosphoELM]; Ser578 [HPRD, phosphoELM]; Ser618 [HPRD, PhosphoSite, phosphoELM]
- FGF1: Ser131 [PhosphoSite, REACH, SIGNOR, Sparser; PMID 24595027, 26844696]
- FLI1: Thr312 [PhosphoSite, REACH, RLIMS-P, SIGNOR, Sparser; PMID 19158279, 21321929, 22829238, 24058639, 24708674, 25707716, 26055516]
- FOSL1: Thr217 [PhosphoSite]; Thr227 [PhosphoSite]
- FSCN1: Ser39 [HPRD, KEA, PhosphoSite, SIGNOR, phosphoELM; PMID 19651622, 20068231, 8647875, 8999969]
- G6PD: Ser180 [SIGNOR; PMID 20649491]; Ser210 [PhosphoSite]; Thr236 [SIGNOR; PMID 20649491]; Thr266 [PhosphoSite]
- GABRB1: Ser434 [phosphoELM]
- GABRG2: Ser406 [HPRD, phosphoELM]
- GAPDH: Ser241 [PhosphoSite]; Thr246 [PhosphoSite, REACH, Sparser; PMID 25399565, 25859407]
- GFAP: Ser13 [HPRD, PhosphoSite, phosphoELM]; Ser17 [HPRD, PhosphoSite, phosphoELM]; Ser38 [HPRD, PhosphoSite, phosphoELM]
- GJB1: Ser229 [HPRD, PhosphoSite, phosphoELM]; Ser233 [HPRD, PhosphoSite, phosphoELM]
- GNA15: Ser336 [HPRD, PhosphoSite, phosphoELM]
- GNAZ: Ser16 [HPRD, KEA, PhosphoSite, phosphoELM; PMID 7559455, 8429024, 9166747, 10531372]; Ser27 [HPRD, KEA, PhosphoSite, SIGNOR, phosphoELM; PMID 7559455, 8429024, 9166747, 10531372]
- GRIA1: Ser859 [HPRD, PhosphoSite, phosphoELM]
- GRIA4: Thr850 [HPRD, phosphoELM]; Ser862 [HPRD, PhosphoSite, phosphoELM]
- GRIN1: Ser910 [HPRD, phosphoELM]; Ser911 [HPRD, PhosphoSite, phosphoELM]
- GRK2: Ser29 [HPRD, KEA, PhosphoSite, Reactome, SIGNOR, phosphoELM; PMID 11042191]
- GRM1: Thr695 [HPRD, phosphoELM]
- GRM5: Ser840 [HPRD, KEA, SIGNOR; PMID 15894802]; Thr841 [SIGNOR; PMID 15894802]
- GSK3A: Ser21 [HPRD, KEA, PhosphoSite, SIGNOR, phosphoELM; PMID 11035810, 11749387, 11884598, 12054501, 18691976, 19413330, 8524413]
- GSK3B: Ser9 [HPRD, PhosphoSite, phosphoELM]
- H3C3: Thr46 [PhosphoSite, SIGNOR; PMID 19363025]
- HABP4: Thr354 [HPRD, KEA, PhosphoSite, SIGNOR; PMID 14699138]; Thr375 [HPRD, KEA, PhosphoSite, SIGNOR; PMID 14699138]
- HAND1: Ser98 [HPRD, PhosphoSite, phosphoELM]; Thr107 [HPRD, phosphoELM]; Ser109 [HPRD, phosphoELM]
- HAX1: Ser210 [PhosphoSite, SIGNOR; PMID 25419709]
- HDAC5: Ser259 [PhosphoSite, SIGNOR, Sparser; PMID 18332134, 21146494]; Ser260 [HPRD, PhosphoSite, phosphoELM]; Ser498 [SIGNOR; PMID 18332134]
- HES1: Ser37 [HPRD, PhosphoSite, phosphoELM]; Ser38 [HPRD, PhosphoSite, phosphoELM]
- HMGA1: Ser44 [SIGNOR; PMID 10617144]; Ser64 [SIGNOR; PMID 10617144]
- HMGN1: Ser21 [HPRD, PhosphoSite, phosphoELM]; Ser25 [HPRD, PhosphoSite, phosphoELM]
- HNRNPK: Ser284 [BEL-Large-Corpus, HPRD, KEA, PhosphoSite, phosphoELM; PMID 10329716, 11231586, 11259409, 15302935, 16083285, 16964243, 17081983, 15212693]; Ser302 [HPRD, KEA, PhosphoSite, REACH, SIGNOR, Sparser, phosphoELM; PMID 10329716, 25104022]
- HSPB1: Ser78 [REACH, SIGNOR, Sparser; PMID 22974980]; Ser82 [REACH, SIGNOR, Sparser; PMID 21492875, 22974980]
- HSPB8: Ser14 [HPRD, PhosphoSite, phosphoELM]; Thr63 [HPRD, PhosphoSite, phosphoELM]
- HVCN1: Thr9 [PhosphoSite]; Thr10 [SIGNOR; PMID 25425665]; Thr29 [PhosphoSite, phosphoELM]; Ser77 [PhosphoSite]; Ser97 [PhosphoSite, phosphoELM]
- IL2RA: Ser268 [HPRD, PhosphoSite, phosphoELM]; Thr271 [HPRD, PhosphoSite, phosphoELM]
- IL6ST: Thr890 [HPRD, KEA, PhosphoSite, SIGNOR, phosphoELM; PMID 12361954]; Thr909 [HPRD, KEA, SIGNOR; PMID 12361954]
- INSR: Thr1375 [HPRD, PhosphoSite, phosphoELM]
- IRS1: Ser307 [BEL-Large-Corpus, HPRD, KEA, PhosphoSite, Sparser, phosphoELM; PMID 12351658, 14583092, 15199052, 16099428, 16129690, 15212693, 23328071]; Ser323 [KEA, PhosphoSite, SIGNOR, phosphoELM; PMID 15516986, 15069075, 16611834]; Ser441 [PhosphoNetworks, PhosphoSite]; Ser574 [BEL-Large-Corpus, HPRD, KEA, PhosphoNetworks, PhosphoSite, RLIMS-P, phosphoELM; PMID 14583092, 15516986, 16131083, 15212693]; Ser616 [SIGNOR; PMID 15143153]; Ser1101 [HPRD, KEA, PhosphoSite, SIGNOR, phosphoELM; PMID 15364919, 17081983]
- ITGB2: Ser745 [HPRD, KEA, PhosphoSite, SIGNOR, phosphoELM; PMID 11700305]; Ser756 [HPRD, KEA, PhosphoSite, phosphoELM; PMID 11700305]; Thr758 [BEL-Large-Corpus, HPRD, KEA, PhosphoSite, SIGNOR, phosphoELM; PMID 11700305, 12682249, 15212693, 18550856]; Thr760 [HPRD, PhosphoSite, phosphoELM]
- ITGB7: Thr783 [HPRD, KEA, PhosphoSite, SIGNOR, phosphoELM; PMID 12682249]
- ITPKA: Thr311 [HPRD, PhosphoSite, phosphoELM]
- KCNE3: Ser82 [SIGNOR; PMID 21911611]
- KCNJ1: Ser164 [HPRD, KEA; PMID 8621594]; Ser181 [KEA; PMID 8621594]; Ser183 [HPRD, KEA, PhosphoSite; PMID 8621594]
- KCNJ4: Thr53 [BEL-Large-Corpus, KEA, PhosphoSite, phosphoELM; PMID 10206975, 11713246, 15212693]
- KLF5: Ser153 [HPRD, KEA, PhosphoSite, SIGNOR, phosphoELM; PMID 12682370]
- KRT18: Ser53 [HPRD, PhosphoSite, phosphoELM]
- KRT8: Ser74 [KEA, PhosphoSite, REACH, SIGNOR, Sparser, phosphoELM; PMID 11781324, 11788583, 15972820, 9211903, 19409407]; Ser102 [HPRD, PhosphoSite, phosphoELM]
- LCP1: Ser5 [HPRD, PhosphoSite, phosphoELM]
- LIMK2: Ser262 [KEA, PhosphoNetworks, PhosphoSite, phosphoELM; PMID 15923181]; Ser283 [KEA, PhosphoSite, SIGNOR, phosphoELM; PMID 15923181, 16820362]
- LMNA: Ser5 [phosphoELM]; Ser22 [PhosphoSite]; Thr199 [phosphoELM]; Ser403 [HPRD, PhosphoSite, phosphoELM]; Ser404 [HPRD, PhosphoSite, phosphoELM]; Thr416 [HPRD, PhosphoSite, phosphoELM]; Thr480 [phosphoELM]; Ser625 [HPRD, PhosphoSite, phosphoELM]
- LMNB1: Ser396 [HPRD, PhosphoSite, phosphoELM]; Ser406 [PhosphoSite, phosphoELM]
- MAPK8: Ser129 [KEA; PMID 16483929]
- MAPT: Ser204 [KEA; PMID 10090741, 12387894, 7706316, 8999860, 9735171, 9771888, 9832145]; Ser262 [KEA; PMID 10090741, 12387894, 7706316, 8999860, 9735171, 9771888, 9832145]; Ser267 [KEA; PMID 10737616, 12387894, 12435421, 7706316, 9771888, 9832145]; Ser298 [KEA; PMID 10737616, 12387894, 12435421, 7706316, 9771888, 9832145]; Ser356 [KEA; PMID 10737616, 12387894, 12435421, 7706316, 9771888, 9832145]; Ser579 [HPRD, KEA; PMID 10090741, 12387894, 7706316, 8999860, 9735171, 9771888, 9832145]; Ser597 [HPRD, PhosphoSite, phosphoELM]; Ser673 [HPRD, KEA; PMID 10737616, 12387894, 12435421, 7706316, 9771888, 9832145]; Ser691 [HPRD, PhosphoSite]
- MARCKS: Ser159 [HPRD, PhosphoSite, SIGNOR, phosphoELM; PMID 8422248]; Ser163 [HPRD, PhosphoSite, SIGNOR, phosphoELM; PMID 8422248]; Ser167 [HPRD, PhosphoSite, phosphoELM]; Ser170 [HPRD, PhosphoSite, SIGNOR, phosphoELM; PMID 8422248]
- MARK2: Thr596 [PhosphoSite]
- MCU: Ser92 [PhosphoSite]
- MEP1B: Ser687 [HPRD, KEA, PhosphoSite, SIGNOR, phosphoELM; PMID 12941954]
- MET: Ser985 [KEA, PhosphoSite, phosphoELM; PMID 15075332, 7925482, 8294430, 94124523]; Ser1003 [HPRD, PhosphoSite, phosphoELM]
- MUC1: Thr224 [HPRD, KEA; PMID 11877440]; Thr233 [HPRD, KEA; PMID 11877440]; Thr242 [HPRD, KEA; PMID 11877440]; Thr1224 [HPRD, KEA, PhosphoSite, SIGNOR, phosphoELM; PMID 11877440]
- MYBPC3: Ser275 [SIGNOR; PMID 17075052]; Ser284 [SIGNOR; PMID 17075052]; Ser304 [SIGNOR; PMID 17075052]
- MYH9: Ser1916 [PhosphoSite, phosphoELM]
- MYOD1: Thr115 [HPRD, PhosphoSite, phosphoELM]
- NADK: Ser46 [PhosphoSite]; Ser64 [PhosphoSite]
- NCF1: Ser303 [KEA, PhosphoSite, Reactome, SIGNOR, phosphoELM; PMID 11145703, 12056906, 8089108, 8626435, 94375440]; Ser304 [KEA, PhosphoSite, Reactome, SIGNOR, phosphoELM; PMID 11145703, 12056906, 12734380, 8089108, 8626435, 94375440]; Ser315 [KEA, PhosphoSite, SIGNOR, phosphoELM; PMID 11145703, 12056906, 8626435, 96198102]; Ser320 [KEA, PhosphoSite, Reactome, SIGNOR, phosphoELM; PMID 12056906, 8089108, 8626435, 94375440]; Ser328 [KEA, PhosphoSite, Reactome, SIGNOR, phosphoELM; PMID 12056906, 12734380, 8089108, 8626435, 94375440]; Ser348 [PhosphoSite, Reactome, SIGNOR; PMID 24632950]; Ser359 [KEA, PhosphoSite, SIGNOR, phosphoELM; PMID 12056906, 8626435, 9857051]; Ser370 [KEA, PhosphoSite, SIGNOR, phosphoELM; PMID 12056906, 8626435, 9857051]; Ser379 [KEA, PhosphoSite, SIGNOR, phosphoELM; PMID 12056906, 94375440, 24632950]
- NCF4: Thr154 [HPRD, KEA, PhosphoSite, SIGNOR, phosphoELM; PMID 9804763, 15035643]; Ser315 [PhosphoSite]
- NFE2L2: Ser40 [HPRD, KEA, PhosphoSite, REACH, SIGNOR, Sparser, phosphoELM; PMID 12198130, 22078747, 23275004, 23434765, 24366069, 28604588, 28638475, 28819452, 28826907, 29710809, 32863217, 33243626]
- NOS3: Thr495 [SIGNOR; PMID 24379783]
- NPM1: Ser227 [HPRD, PhosphoSite, phosphoELM]
- NR2F6: Ser83 [PhosphoSite, SIGNOR; PMID 18701084]
- NRG1: Ser286 [PhosphoSite]
- NRGN: Ser36 [HPRD, PhosphoSite, phosphoELM]
- OCLN: Ser340 [HPRD, PhosphoSite, phosphoELM]
- OPRD1: Ser344 [HPRD, KEA, SIGNOR, phosphoELM; PMID 11085981]
- PA2G4: Ser360 [HPRD, PhosphoSite, SIGNOR, Sparser; PMID 19946338, 21145366]
- PAM: Ser930 [HPRD, PhosphoSite, phosphoELM]; Ser935 [HPRD, phosphoELM]
- PEA15: Ser104 [HPRD, PhosphoSite, phosphoELM]
- PEBP1: Ser153 [HPRD, KEA, PhosphoSite, SIGNOR, phosphoELM; PMID 12551925, 14654844, 20068231, 20166139]
- PGR: Ser400 [PhosphoSite]
- PLCB1: Ser887 [HPRD, KEA, PhosphoSite, phosphoELM; PMID 11278470]
- PLD2: Thr566 [PhosphoSite, REACH, SIGNOR, Sparser; PMID 20733000]
- PLEK: Ser113 [HPRD, PhosphoSite, phosphoELM]; Thr114 [HPRD, PhosphoSite, phosphoELM]; Ser117 [HPRD, PhosphoSite, phosphoELM]
- PLSCR1: Thr161 [HPRD, KEA, PhosphoSite, SIGNOR, Sparser; PMID 10770950, 29748552]
- PLSCR3: Thr21 [PhosphoSite, RLIMS-P, SIGNOR; PMID 16267027, 17226776]
- PPP1R14A: Thr38 [HPRD, KEA, PhosphoSite, phosphoELM; PMID 12563012]
- PPP1R14B: Thr57 [HPRD, PhosphoSite, SIGNOR, phosphoELM; PMID 10606530]
- PREX1: Ser313 [PhosphoSite, Sparser; PMID 27788493]
- PRKCD: Thr141 [PhosphoSite, RLIMS-P, SIGNOR; PMID 19366211]; Thr218 [PhosphoNetworks, PhosphoSite, SIGNOR; PMID 19366211]; Thr295 [HPRD, PhosphoSite, RLIMS-P, SIGNOR; PMID 19366211]; Ser299 [HPRD, PhosphoNetworks, PhosphoSite, SIGNOR, phosphoELM; PMID 17603046]; Ser302 [HPRD, PhosphoNetworks, PhosphoSite, SIGNOR, phosphoELM; PMID 19366211]; Ser304 [HPRD, PhosphoSite, SIGNOR, phosphoELM; PMID 19366211]; Ser503 [HPRD, PhosphoSite, SIGNOR; PMID 19366211]; Thr507 [RLIMS-P, Reactome, SIGNOR; PMID 18550549, 19366211]; Ser645 [HPRD, KEA, PhosphoNetworks, PhosphoSite, RLIMS-P, Reactome, SIGNOR, phosphoELM; PMID 17322306, 18669648, 18691976, 19651622, 20068231, 20166139, 15302935, 15314172, 9305920, 10085132, 15731106, 15886222]
- PRKD1: Ser249 [HPRD, PhosphoSite, phosphoELM]; Ser412 [PhosphoSite]; Ser738 [HPRD, KEA, PhosphoSite, REACH, SIGNOR, phosphoELM; PMID 10867018, 11741879, 11948398, 15024053, 15383279, 23109817]; Ser742 [BEL-Large-Corpus, HPRD, KEA, PhosphoNetworks, PhosphoSite, SIGNOR, phosphoELM; PMID 10867018, 11741879, 11948398, 15024053, 15383279, 15212693]
- PTGER4: Ser259 [phosphoELM]; Ser354 [phosphoELM]; Ser430 [phosphoELM]; Thr433 [phosphoELM]; Ser460 [phosphoELM]; Ser484 [phosphoELM]
- PTPN1: Ser378 [HPRD, PhosphoSite, phosphoELM]
- PTPN12: Ser39 [HPRD, PhosphoSite, phosphoELM]; Ser435 [HPRD, PhosphoSite, phosphoELM]
- PTPN22: Ser35 [HPRD, KEA, PhosphoSite, SIGNOR; PMID 18056643]
- PTPN7: Ser246 [SIGNOR; PMID 16479000]
- PTPRA: Ser180 [HPRD, KEA, PhosphoSite; PMID 11676480, 11923305, 19651622]; Ser189 [HPRD, KEA, PhosphoSite, REACH, SIGNOR, Sparser, phosphoELM; PMID 11676480, 11923305, 19651622, 17081983, 18809727]; Ser204 [HPRD, KEA, PhosphoSite, REACH, Sparser; PMID 11676480, 11923305, 18809727]; Ser213 [BEL-Large-Corpus, HPRD, KEA, PhosphoSite, SIGNOR, phosphoELM; PMID 11676480, 11923305, 15212693]
- PTPRC: Ser1009 [HPRD, PhosphoSite, phosphoELM]
- RAF1: Ser499 [HPRD, PhosphoSite, phosphoELM]
- RASGRP3: Thr133 [HPRD, PhosphoSite, phosphoELM]
- RGS19: Thr201 [HPRD, PhosphoSite, phosphoELM]
- RPS3: Ser6 [PhosphoSite, SIGNOR; PMID 15950189, 19059439]; Thr221 [PhosphoSite, REACH, SIGNOR; PMID 19059439, 20041225, 21738525]; Thr237 [HPRD, PhosphoSite, phosphoELM]
- RPS6: Ser235 [BEL-Large-Corpus, HPRD, KEA, PhosphoNetworks, PhosphoSite, phosphoELM; PMID 15358595, 15471950, 16083285, 17081983, 1985906, 3461469, 86287375, 15212693]; Ser236 [HPRD, KEA, PhosphoSite, phosphoELM; PMID 15358595, 15471950, 16083285, 17081983, 1939282, 1985906, 92042229]
- RPS6KB2: Ser473 [KEA, PhosphoSite, SIGNOR, phosphoELM; PMID 12529391]
- SDC2: Ser187 [HPRD, PhosphoSite, phosphoELM]; Ser188 [HPRD, PhosphoSite, phosphoELM]
- SDC4: Ser179 [HPRD, KEA, NCI-PID, PhosphoSite, SIGNOR, phosphoELM; PMID 11916978, 9556568, 12377772, 16141413]
- SHC1: Ser28 [SIGNOR; PMID 16963224]; Ser29 [PhosphoSite]; Ser139 [HPRD, PhosphoSite, RLIMS-P, SIGNOR, phosphoELM; PMID 16963224]
- SHOC2: Thr71 [PhosphoSite, SIGNOR; PMID 29383184]; Ser297 [PhosphoSite, SIGNOR; PMID 29383184]
- SLC29A1: Ser281 [PhosphoSite, SIGNOR; PMID 25725289]
- SLC9A1: Ser648 [PhosphoSite]
- SMPD1: Ser510 [PhosphoSite, REACH, SIGNOR, Sparser; PMID 17303575, 24252908, 25228885, 28223543]
- SQSTM1: Ser349 [PhosphoSite, REACH, Sparser; PMID 28846113, 30332964, 33875681]
- SRC: Ser12 [HPRD, PhosphoSite, SIGNOR, Sparser, phosphoELM; PMID 18069897, 23702846]
- SRF: Thr160 [REACH, RLIMS-P, SIGNOR, Sparser; PMID 15282327, 21777672, 26512955]
- STAT1: Ser727 [BEL-Large-Corpus, HPRD, KEA, NCI-PID, PhosphoSite, REACH, Reactome, SIGNOR, Sparser, phosphoELM; PMID 11839738, 11972023, 12637327, 14963018, 15322115, 18452278, 18669648, 18691976, 20058876, 20068231, 7543024, 7690989, 9355737, 95354205, 12817007, 17502367, 18035482, 20159032, 23562842, 24838400]
- STAT3: Ser726 [HPRD, KEA; PMID 10521505, 11350938, 12576423, 12763138, 14551213, 18491316, 18669648, 18691976, 19413330, 20058876, 20068231, 9343414, 9872331, 10446219, 11335711, 15465816]; Ser727 [HPRD, KEA, NCI-PID, PhosphoSite, REACH, RLIMS-P, SIGNOR, Sparser, phosphoELM; PMID 10446219, 10521505, 11350938, 12576423, 12763138, 14551213, 18491316, 18669648, 18691976, 19413330, 20058876, 20068231, 9343414, 9872331, 11335711, 15465816, 12361954, 12754505, 12754506, 12754507, 15677447, 16418226, 16951338, 25280942, 27036017, 27458446, 30739581, 7537214, 7678052, 8140422, 8164674, 8272872, 8626374, 8662591, 9880505]
- TACSTD2: Ser322 [PhosphoSite]
- TAGLN: Ser181 [HPRD, KEA, PhosphoSite, SIGNOR, phosphoELM; PMID 11053353, 18212344, 20166139]
- TBL1XR1: Ser123 [PhosphoSite, REACH, SIGNOR, Sparser; PMID 18374649]
- TFRC: Ser24 [HPRD, PhosphoSite, phosphoELM]
- TIRAP: Tyr106 [PhosphoSite]
- TNNI3: Ser23 [PhosphoSite, REACH, RLIMS-P, SIGNOR; PMID 18550549, 19366211]; Ser24 [PhosphoSite, SIGNOR; PMID 18550549]; Thr143 [PhosphoSite, SIGNOR; PMID 18550549, 24585778]
- TOP2A: Ser29 [HPRD, PhosphoSite, phosphoELM]
- TP53: Ser46 [HPRD, NCI-PID, PhosphoSite, REACH, RLIMS-P, SIGNOR, phosphoELM; PMID 16377624, 17906639, 27130668]
- TP73: Ser289 [PhosphoSite, REACH, SIGNOR; PMID 12097319, 21188172]
- TRIM28: Ser473 [REACH, SIGNOR; PMID 18590578]
- TRPV4: Ser162 [PhosphoSite, phosphoELM]; Thr175 [PhosphoSite, phosphoELM]; Ser189 [PhosphoSite, phosphoELM]
- TSC2: Ser932 [PhosphoSite, SIGNOR; PMID 30684133]; Ser939 [PhosphoSite, SIGNOR; PMID 30684133]
- VPS72: Ser132 [phosphoELM]
- VRK1: Thr355 [REACH, SIGNOR, Sparser; PMID 21346188]
- XK: Ser63 [HPRD, phosphoELM]
- YWHAB: Ser59 [KEA; PMID 12619878]; Ser60 [HPRD, KEA, PhosphoNetworks, PhosphoSite, SIGNOR, phosphoELM; PMID 9705322, 16024783]
- YWHAH: Ser58 [KEA; PMID 12893264]
- YWHAZ: Ser58 [HPRD, KEA, PhosphoSite, SIGNOR, phosphoELM; PMID 9705322, 12861023]